7-cyano-7-deazaguanine biosynthesis in Prochlorococcus marinus (strain MIT 9301)

Class: Purine metabolism

Member: 7-cyano-7-deazaguanine synthase, gene queC (P9301_18821), UniProt A3PFI0, EC 6.3.4.20
  7-carboxy-7-carbaguanine + NH4(+) + 2 ATP => 7-cyano-7-carbaguanine + 2 AMP + 2 diphosphate + 2 H(+) [RHEA:27982]
  7-carboxy-7-carbaguanine + ATP + H(+) => 7-carboxyadenylyl-7-carbaguanine + diphosphate [RHEA:85175]
  7-carboxyadenylyl-7-carbaguanine + NH4(+) => 7-amido-7-carbaguanine + AMP + 2 H(+) [RHEA:85179]
  7-amido-7-carbaguanine + ATP => 7-iminomethyladenylyl-7-carbaguanine + diphosphate [RHEA:85183]
  7-iminomethyladenylyl-7-carbaguanine => 7-cyano-7-carbaguanine + AMP + H(+) [RHEA:85187]
  Cofactors: Zn(2+)
  Function: Catalyzes the ATP-dependent conversion of 7-carboxy-7-deazaguanine (CDG) to 7-cyano-7-deazaguanine (preQ(0)).
  Evidence for the pathway: by sequence model
